Regulon: Rv2488c regulon
Species: Mycobacterium tuberculosis H37Rv
Database: Abasy Atlas
Regulator gene: LuxR family transcriptional regulator

Targets (1):
- Rv1219c, transcriptional regulator: weak evidence
